KLHL3: innate immunity interactions
Curated in InnateDB. Organism: Homo sapiens.

KLHL3 interacts with ELAVL1 (physical association; KLHL3 rna). anti bait coimmunoprecipitation, epithelial cell, cervical cancer cell line, PMID 19322201